CDP-diacylglycerol biosynthesis II

Organism: Escherichia coli K-12 MG1655
Source: EcoCyc 27.1

Reaction steps:
1. NAD(P)H + glycerone phosphate + H+ => NAD(P)+ + sn-glycerol 3-phosphate (EC 1.1.1.94; GLYC3PDEHYDROGBIOSYN-RXN)
   enzyme: glycerol-3-phosphate dehydrogenase, encoded by gpsA (b3608); inhibited by palmitoyl-CoA (noncompetitive), a long-chain acyl-CoA, sn-glycerol 3-phosphate (competitive), sn-glycerol 3-phosphate, palmitoyl-CoA; Km NADPH 3.4 µM, glycerone phosphate 180 µM, sn-glycerol 3-phosphate 30 µM, NADP+ 165 µM; evidence: experimental, PMID 4914567, 355254, 28326, 368067, 6985897, 6767719. Note: The enzyme was initially purified from E. coli B [PMID 4389388].  Glycerol phosphate is a competitive inhibitor with respect to dihydroxyacetone phosphate [PMID 28326].
2. sn-glycerol 3-phosphate + an acyl-[acp] => a 1-acyl-sn-glycerol-3-phosphate + a holo-[acyl-carrier protein] (EC 2.3.1.15; RXN-10462)
   enzyme: acyl-acp:sn-glycerol-3-phosphate 1-O-acyltransferase, encoded by plsB (b4041); evidence: experimental, PMID 7026564
3. a 1-acyl-sn-glycerol-3-phosphate + an acyl-[acp] => a 1,2-diacyl-sn-glycerol-3-phosphate + a holo-[acyl-carrier protein] (EC 2.3.1.51; 1-ACYLGLYCEROL-3-P-ACYLTRANSFER-RXN)
   enzyme: acyl-[acp]:1-acyl-sn-glycerol-3-phosphate 2-O-acyltransferase, encoded by plsC (b3018); evidence: experimental, PMID 7005223, 2211622
4. CTP + a 1,2-diacyl-sn-glycerol-3-phosphate + H+ => diphosphate + a CDP-diacylglycerol (EC 2.7.7.41; CDPDIGLYSYN-RXN)
   enzyme: CTP:phosphatidate cytidyltransferase, encoded by cdsA (b0175); evidence: experimental, PMID 30751, 2995359

Genes (5): gpsA, plsB, plsC, cdsA, acpP

Identifier: PWY0-1319
Pathway class: CDP-diacylglycerol Biosynthesis
Part of: superpathway of phospholipid biosynthesis III (E. coli)
Linked pathways: a CDP-diacylglycerol -> cardiolipin biosynthesis III -> cardiolipin biosynthesis I -> phosphatidylserine and phosphatidylethanolamine biosynthesis I; a CDP-2,3,4-saturated-diacylglycerol -> cardiolipin biosynthesis I -> phosphatidylserine and phosphatidylethanolamine biosynthesis I; glycerone phosphate -> glycolysis I (from glucose 6-phosphate)
Evidence: experimental
References: PMID 23500459

Summary:
General Background

Phospholipids are important components of the inner and outer membranes of E. coli. Most phospholipids are phosphoglycerides. The simplest phosphoglycerides, which are known as a 1,2-diacyl-sn-glycerol-3-phosphate (a phosphatidate), are composed of a glycerol molecule attached to two fatty acids and one phosphate group. The carboxyl group of each fatty acid is esterified to the hydroxyl groups on C-1 and C-2 of the glycerol molecule, while the phosphate group is attached to C-3 by an ester link.

Most of the fatty acids of E. coli are contained in phospholipids. The three main phospholipids of E. coli are phosphatidylethanolamine, phosphatidylglycerol and cardiolipin. Phosphatidylethanolamine comprises about 75% of the total phospholipid, with the latter two varying as to growth phase. Trace amounts of other phospholipids including monoacylphosphatidylglycerol and phosphatidylserine are also present.

The fatty acid composition of E. coli phospholipids consists of palmitate, myristate, palmitoleate, and cis-vaccenate, with trace amounts of laurate, stearate, and cis-7-tetradecenoate. The proportions depend upon both growth phase and temperature. The proportion of unsaturated fatty acids rises with decreasing temperature, which is thought to maintain membrane fluidity.

Following the synthesis of the fatty acid components of phospholipids (see pathways under class Fatty Acid Biosynthesis), they are transferred to a phosphorylated glycerol molecule (sn-glycerol 3-phosphate). The resulting 1,2-diacyl-sn-glycerol-3-phosphate is then converted to its activated derivative a CDP-diacylglycerol. Following activation, it can then be modified to form other phsophoglycerides as shown in the pathway links.

About This Pathway

This pathway describes the biosynthesis of a CDP-diacylglycerol utilizing the PlsB and PlsC enzymes. It is found in some Gram-negative bacteria, primarily the Gammaproteobacteria, including E. coli. When cells are grown on carbon sources other than glycerol, the first step of phospholipid biosynthesis is the NADH-dependent reduction of dihydroxyacetone phosphate (a glycolytic intermediate) to sn-glycerol-3-phosphate (G3P) catalyzed by glycerol-3-phosphate dehydrogenase, biosynthetic, the product of gene gpsA. The enzyme is feedback-regulated by G3P which maintains a constant intracellular concentration of this metabolite [PMID 6985897]. When cells are grown on glycerol, glycerol kinase can produce G3P.

The production of the intermediate 1-acyl-sn-glycerol-3-phosphate is catalyzed by membrane-bound PlsB (glycerol-3-phosphate 1-O-acyltransferase) using an acyl-[acp] as the acyl donor. It transfers fatty acids (in the form of their acyl-[acp] products of fatty acid biosynthesis) to position 1 of G3P. PlsB enzymes can also utilize long-chain acyl-CoA thioesters as acyl donors (see pathway CDP-diacylglycerol biosynthesis I).

The addition of the second fatty acid acyl moiety at position 2 of G3P is catalyzed by PlsC (1-acylglycerol-3-phosphate O-acyltransferase PlsC), producing a 1,2-diacyl-sn-glycerol-3-phosphate (a phosphatidate, phosphatidic acid). This enzyme is universally expressed in all bacteria. As in the case of PlsB, it can utilize either an acyl-[acp] or a long-chain acyl-CoA thioester as the acyl donor.

The PlsB/PlsC system thus intercepts the acyl-[acp] products of the fatty acid elongation cycle and transfers the acyl chains from the acyl-[acp] to either the C-1 or C-2 position of G3P, producing 1,2-diacyl-sn-glycerol-3-phosphate, the universal phospholipid precursor in bacteria. These enzymes are therefore key regulators of fatty acid and phospholipid synthesis.

The 1,2-diacyl-sn-glycerol-3-phosphate formed by PlsC is then converted to its activated form a CDP-diacylglycerol. This compound is an intermediate in the biosynthesis of all membrane phospholipids (as indicated in the pathway links and superpathway superpathway of phospholipid biosynthesis III (E. coli)).

It should be noted that most bacteria utilize a different route for the synthesis of 1-acyl-sn-glycerol-3-phosphate that involves genes plsX and plsY, as described in MetaCyc pathway CDP-diacylglycerol biosynthesis III [PMID 16949372]. Although E. coli retains genes plsX and plsY (plsY), plsB is used to synthesize 1-acyl-sn-glycerol-3-phosphate [PMID 17645809].

Reviews: [PMID 23500459], and Cronan, J.E. Jr., and C.O. Rock (2008) "Biosynthesis of Membrane Lipids" EcoSal 3.6.4
